MNXR130608: glucuronosyltransferase

Reaction: UDP (MNXM1102128) + Aldosterone beta-D-glucuronide (MNXM166924) = UDP-alpha-D-glucuronate (MNXM1104890) + aldosterone hemiacetal (MNXM726397)
Not balanced or not checked.
EC numbers: 2.4.1.17 (glucuronosyltransferase)

The same reaction in each source database:
- SABIO-RK 11574: UDPglucuronate + Aldosterone = UDP + Aldosterone beta-D-glucuronide
